MNXR171487: [histone H3]-lysine(36) N-trimethyltransferase

Reaction: N(6),N(6),N(6)-trimethyl-L-lysyl(36)-[histone H3] + 3 S-adenosyl-L-homocysteine = L-lysyl(36)-[histone H3] + 3 S-adenosyl-L-methionine
Not balanced or not checked.
EC numbers: 2.1.1.359 ([histone H3]-lysine(36) N-trimethyltransferase)

The same reaction in each source database:
- Rhea 60324: L-lysyl(36)-[histone H3] + 3 S-adenosyl-L-methionine = N(6),N(6),N(6)-trimethyl-L-lysyl(36)-[histone H3] + 3 S-adenosyl-L-homocysteine + 3 H(+)
